Cytosolic DNA sensing pathways
The cGAS-STING Pathway in Hematopoiesis and Its Physiopathological Significance. Weinian Liao, et al. Front Immunol. 2020;11:573915. PMC7734179, F1

Cytosolic DNA sensing pathways. cGAS can sense various stress signals of cytosolic DNA and trigger a STING-dependent response. Upon activation, STING mainly recruits and activates three kinases: TBK1, IKK, and NIK. Besides, the cGAS-STING pathway can directly or indirectly activate IRF1, IRF5, IRF7, mTOR, STAT6, and MAPKs. TLR9 and AIM2 also recognize cytosolic DNA. The ligated TLR9 interacts with MyD88 to activate TRAF6 and MAPKs, whereas activated AIM2 associates with ASC and GSDMD to form an inflammasome complex.

Text mining of the figure suggests these Homo sapiens genes: TLR9, GSDMD, MYD88, STAT6, MTOR, TRAF6, AIM2
